Relations of Homo sapiens TPPP3 in Comparative Toxicogenomics Database, through Pathway Commons
Pathway Commons computed the links between genes from records about chemicals. Many just mean that two genes share a chemical or a treatment in the cited papers.

TPPP3 has its expression controlled by PPARA [PMID 19710929].
TPPP3 is affected by 2,4-dibromophenyl 2,4,6-tribromophenyl ether [PMID 31675489]; Arsenic [PMID 25304211]; N(alpha)-methyl-L-tryptophan [PMID 31054353]; N-methyl-4-phenylpyridinium [PMID 24810058]; all-trans-retinoic acid [PMID 33167477]; benzo[a]pyrene [PMID 21871943, 27901495]; beta-naphthoflavone [PMID 32858204]; bisphenol A [PMID 20170705, 32145629, 37664457]; cisplatin [PMID 27392435]; cyclosporin A [PMID 33631201]; deguelin [PMID 33512557]; paracetamol [PMID 26690555, 30723492]; pirinixic acid [PMID 19710929]; silicon dioxide [PMID 25895662]; sodium arsenite [PMID 34032870, 37682722]; triclosan [PMID 30510588].